Reaction: (S)-methylmalonyl-CoA + Di-methyl behenic acid + 2 NADPH = CO2 + 2 NADP(+) + CoA + tri-methyl-lignoceric-acid-TB + H2O
Not balanced or not checked.
Compounds:
- (S)-methylmalonyl-CoA (MNXM1107904; chebi:57327), C25H35N7O19P3S, charge -5, SMILES C[C@@H](C(=O)[O-])C(=O)SCCNC(=O)CCNC(=O)[C@H](O)C(C)(C)COP(=O)([O-])OP(=O)([O-])OC[C@H]1O[C@@H](N2C=NC3=C2N=CN=C3N)[C@H](O)[C@@H]1OP(=O)([O-])[O-]
- Di-methyl behenic acid (MNXM6237; biggM:dmbhn)
- NADPH (MNXM738702; chebi:57783), C21H26N7O17P3, charge -4, SMILES NC(=O)C1=CN([C@@H]2O[C@H](COP(=O)([O-])OP(=O)([O-])OC[C@H]3O[C@@H](N4C=NC5=C4N=CN=C5N)[C@H](OP(=O)([O-])[O-])[C@@H]3O)[C@@H](O)[C@H]2O)C=CC1
- CO2 (MNXM13; chebi:16526), CO2, charge 0, SMILES O=C=O
- NADP(+) (MNXM5; chebi:58349), C21H25N7O17P3, charge -3, SMILES NC(=O)C1=CC=C[N+]([C@@H]2O[C@H](COP(=O)([O-])OP(=O)([O-])OC[C@H]3O[C@@H](N4C=NC5=C4N=CN=C5N)[C@H](OP(=O)([O-])[O-])[C@@H]3O)[C@@H](O)[C@H]2O)=C1
- CoA (MNXM727276; chebi:57287), C21H32N7O16P3S, charge -4, SMILES CC(C)(COP(=O)([O-])OP(=O)([O-])OC[C@H]1O[C@@H](N2C=NC3=C2N=CN=C3N)[C@H](O)[C@@H]1OP(=O)([O-])[O-])[C@@H](O)C(=O)NCCC(=O)NCCS
- tri-methyl-lignoceric-acid-TB (MNXM7838; seedM:cpd16998)
- H2O (WATER; mnx:WATER), H2O, charge 0, SMILES [H]O[H]

The same reaction in each source database:
- ModelSEED: 2 NADPH + 3 H+ + D-methylmalonyl-CoA + di-methyl behenic acid = H2O + 2 NADP + CoA + CO2 + tri-methyl-lignoceric-acid-TB

Names: fatty-acid-synthase---tri-methyl-lignoceric-acid; FASm2402

Source identifiers: ModelSEED rxn13475
MetaNetX MNXR137518
